Curated chemical-gene interactions, Comparative Toxicogenomics Database
Organism: Rattus norvegicus

Effects on cell and tissue processes:
- the compound inhibits the reaction [Epinephrine results in increased regulation of blood pressure], in Cardiovascular System (PMID 20523)
- the compound inhibits the reaction [Norepinephrine results in increased regulation of blood pressure], in Cardiovascular System (PMID 20523)
- [Propranolol co-treated with the compound] results in decreased regulation of blood pressure, in Cardiovascular System (PMID 20523)
- the compound results in increased regulation of heart rate, in Heart (PMID 20523)
- Propranolol inhibits the reaction [the compound results in increased regulation of heart rate], in Heart (PMID 20523)

Compound: bunazosin (MeSH C018176)
